Ancitabine
Sus scrofa, Comparative Toxicogenomics Database, MeSH D003504

Effects on cell and tissue processes:
- [deoxynivalenol affects regulation of metabolic process] which results in increased abundance of Ancitabine, in Serum (PMID 35307453)
